MNXR136393: trehalose dimycolate synthesis

Reaction: alpha,alpha-trehalose + mycolate + Methoxy mycolate (2 cyclopropanated rings) = Trehalose dimycolate (alpha mycolate + methoxymycolate) + H2O
Not balanced or not checked.

The same reaction in each source database:
- ModelSEED rxn10748 (trehalose dimycolate synthesis): 2 H+ + TRHL + methoxy mycolate (2 cyclopropanated rings) + mycolate (2 cyclopropanated rings) = H2O + trehalose dimycolate (alpha mycolate+methoxymycolate)
